Organism: Staphylococcus aureus (strain MW2)

Member: Glycerol-3-phosphate dehydrogenase [NAD(P)+], gene gpsA (MW1363), UniProt Q8NWM9, EC 1.1.1.94
  dihydroxyacetone phosphate + NADH + H(+) => sn-glycerol 3-phosphate + NAD(+) [RHEA:11092]
  dihydroxyacetone phosphate + NADPH + H(+) => sn-glycerol 3-phosphate + NADP(+) [RHEA:11096]
  Location: Cytoplasm
  Function: Catalyzes the reduction of the glycolytic intermediate dihydroxyacetone phosphate (DHAP) to sn-glycerol 3-phosphate (G3P), the key precursor for phospholipid synthesis.
  Evidence for the pathway: by sequence model
Member: Heptaprenylglyceryl phosphate synthase, gene pcrB (MW1847), UniProt Q8NVT0, EC 2.5.1.n9
  sn-glycerol 1-phosphate + all-trans-heptaprenyl diphosphate = 3-heptaprenyl-sn-glycero-1-phosphate + diphosphate [RHEA:33495]
  Cofactors: Mg(2+)
  Function: Prenyltransferase that catalyzes in vivo the transfer of the heptaprenyl moiety of heptaprenyl pyrophosphate (HepPP; 35 carbon atoms) to the C3 hydroxyl of sn-glycerol-1-phosphate (G1P), producing heptaprenylglyceryl phosphate (HepGP). This reaction is an ether-bond-formation step in the biosynthesis of archaea-type G1P-based membrane lipids found in Bacillales.
  Evidence for the pathway: by sequence model

Pathway: glycerophospholipid metabolism (membrane lipid metabolism) in Staphylococcus aureus (strain MW2).
